Pathway: lipoprotein biosynthesis (diacylglyceryl transfer)
Organism: Polynucleobacter asymbioticus (strain DSM 18221 / CIP 109841 / QLW-P1DMWA-1) (Polynucleobacter necessarius subsp. asymbioticus)

Class: Protein modification

Member: Phosphatidylglycerol--prolipoprotein diacylglyceryl transferase, gene lgt (Pnuc_0625), UniProt A4SWH9, EC 2.5.1.145
  L-cysteinyl-[prolipoprotein] + a 1,2-diacyl-sn-glycero-3-phospho-(1'-sn-glycerol) = an S-1,2-diacyl-sn-glyceryl-L-cysteinyl-[prolipoprotein] + sn-glycerol 1-phosphate + H(+) [RHEA:56712]
  Location: Cell inner membrane; Multi-pass membrane protein
  Evidence for the pathway: by sequence model
